A human disease entry

Pathogens
Candida albicans
Candida dubliniensis
Candida tropicalis
Candida glabrata
Meyerozyma guilliermondii
Clavispora lusitaniae
Candida auris

Drugs
Amphotericin B
Miconazole
Miconazole nitrate
Clotrimazole
Nystatin
Fluconazole
Flucytosine
Butoconazole nitrate
Terconazole
Voriconazole
Posaconazole
Oteseconazole
Caspofungin acetate
Micafungin sodium
Anidulafungin
Ibrexafungerp citrate
Rezafungin acetate

This disease is Candidiasis.
KEGG disease H00363
Category: Fungal infectious disease

Candidiasis is a fungal infection with Candida species, predominantly with Candida albicans. Invasive candidiasis is a major cause of morbidity and mortality in the intensive care unit (ICU) setting, causing bloodstream infections. Recently, various non-C. albicans species have emerged as infecting agents. In patients with impaired IL-17 immunity, recurrent or persistent infections are observed (chronic mucocutaneous candidiasis disease).

Subgroups
Chronic mucocutaneous candidiasis
Moniliasis

Classification
Human diseases in ICD-11 classification > 01 Certain infectious or parasitic diseases > Mycoses > 1F23  Candidosis
Genome-based classification of infectious diseases > Fungal infections (mycosis) > Infections caused by ascomycetes

Cross-references
ICD-11: 1F23
MeSH: D002177

References
Rodloff C et al. Epidemiology and antifungal resistance in invasive candidiasis. Eur J Med Res 16:187-95 (2011) doi:10.1186/2047-783X-16-4-187
Mean M et al. Bench-to-bedside review: Candida infections in the intensive care unit. Crit Care 12:204 (2008) doi:10.1186/cc6212
Puel A et al. Chronic mucocutaneous candidiasis in humans with inborn errors of interleukin-17 immunity. Science 332:65-8 (2011) doi:10.1126/science.1200439
Liu L et al. Gain-of-function human STAT1 mutations impair IL-17 immunity and underlie chronic mucocutaneous candidiasis. J Exp Med 208:1635-48 (2011) doi:10.1084/jem.20110958
